Straboviridae/Ackermannviridae/Kyanoviridae exonuclease subunit 1
KEGG ortholog K26048
Symbol: gp47
EC: 3.1.11.-

[Functional classification]
- KEGG Orthology (KO) > Brite Hierarchies > Viral protein families > Viral proteins
- Viral proteins > dsDNA viruses (phages) > Escherichia phage

[References]
- Gram H and Ruger W. Genes 55, alpha gt, 47 and 46 of bacteriophage T4: the genomic organization as deduced by sequence analysis. EMBO J 4:257-64 (1985) PMID:4018026
- Kutter EM and Wiberg JS. Degradation of cytosin-containing bacterial and bacteriophage DNA after infection of Escherichia coli B with bacteriophage T4D wild type and with mutants defective in genes 46, 47 and 56. J Mol Biol 38:395-411 (1968) PMID:4305016
